MNXR164067: reaction in the MetaNetX namespace

Reaction: 1-aci-nitro-2-(4-hydroxyphenyl)ethane (MNXM1107169) + an oxidized flavin (MNXM729100) + H2O (WATER) = (E)-4-hydroxyphenylacetaldehyde oxime (MNXM725973) + a reduced flavin (MNXM728238) + O2 (MNXM735438)
Not balanced or not checked.
Compounds:
- 1-aci-nitro-2-(4-hydroxyphenyl)ethane (MNXM1107169; chebi:136446), C8H9NO3, charge 0, SMILES [O-][N+](O)=CCC1=CC=C(O)C=C1
- an oxidized flavin (MNXM729100; chebi:60531), C12H8N4O2*, charge -1, SMILES [*]N1C2=CC(C)=C(C)C=C2N=C2C(=O)[N-]C(=O)N=C21
- H2O (WATER; mnx:WATER), H2O, charge 0, SMILES [H]O[H]
- (E)-4-hydroxyphenylacetaldehyde oxime (MNXM725973; chebi:15666), C8H9NO2, charge 0, SMILES O/N=C/CC1=CC=C(O)C=C1
- a reduced flavin (MNXM728238; chebi:62787), C12H11N4O2*, charge 0, SMILES [*]N1C2=CC(C)=C(C)C=C2NC2=C1NC(=O)NC2=O
- O2 (MNXM735438; chebi:15379), O2, charge 0, SMILES O=O

The same reaction in each source database:
- MetaCyc RXN-18756: (E)-(4-hydroxyphenyl)acetaldehyde oxime + dioxygen + a reduced [NADPH-hemoprotein reductase] => 1-aci-nitro-2-(4-hydroxyphenyl)ethane + an oxidized [NADPH-hemoprotein reductase] + H2O
